# CGA+CGB3
Organism: Homo sapiens

Receptors in cell-cell communication lists:
LHCGR (Lutropin-choriogonadotropic hormone receptor): listed by OmniPath ligrecextra